9,9'-Di-cis-zeta-carotene (cpd14588) in ModelSEED biochemistry

formula C40H60, charge 0, mass 540.0; SMILES CC(C)=CCC/C(C)=C/CC/C(C)=C\C=C\C(C)=C\C=C\C=C(C)\C=C\C=C(\C)CC/C=C(\C)CCC=C(C)C; InChIKey BIWLELKAFXRPDE-ZURBLSRNSA-N

Synonyms: (6E,10Z,12E,14E,16E,18E,20E,22Z,26E)-2,6,10,14,19,23,27,31-octamethyldotriaconta-2,6,10,12,14,16,18,20,22,26,30-undecaene; (9-cis,9'-cis)-7,7',8,8'-tetrahydro-psi,psi-carotene; 9,9'-dicis-zeta-Carotene; 9-cis,9'-cis-7,8,7',8'-tetrahydro-psi,psi-carotene; CPD-7526

KEGG C15857; MetaCyc CPD-7526; ChEBI 48716

Formed in:
- 2 H2 + 7,9,7',9'-Tetra-cis-lycopene => 9,9'-Di-cis-zeta-carotene (rxn07342, EC 1.14.99.30)
- 15-cis-Phytoene <=> 4 H+ + 9,9'-Di-cis-zeta-carotene (rxn15681, EC 1.14.99.-)
- 9,15,9'-tricis-zeta-Carotene <=> 9,9'-Di-cis-zeta-carotene (rxn16498, EC 5.2.1.12)
- Phytoene <=> 4 H+ + 9,9'-Di-cis-zeta-carotene (rxn31005)
- Phytonadiol + 7,9,9'-tricis-Neurosporene => Vitamin K1 + 9,9'-Di-cis-zeta-carotene (rxn37053)
- 2 Phytonadiol + 7,9,7',9'-Tetra-cis-lycopene => 2 Vitamin K1 + 9,9'-Di-cis-zeta-carotene (rxn37128, EC 1.3.5.6)
Consumed in:
- 2 H2 + 9,9'-Di-cis-zeta-carotene => 15-cis-Phytoene (rxn07341, EC 1.14.99.-)
- 9,9'-Di-cis-zeta-carotene + 2 C15602 <=> 7,9,7',9'-Tetra-cis-lycopene + 2 p-Hydroquinone (rxn15682, EC 1.3.5.6)
- 9,9'-Di-cis-zeta-carotene + C15602 <=> 7,9,9'-tricis-Neurosporene + p-Hydroquinone (rxn16499, EC 1.3.5.6)
- 9,9'-Di-cis-zeta-carotene + ETR-Quinones <=> 7,9,9'-tricis-Neurosporene + ETR-Quinols (rxn21668)
- 9,9'-Di-cis-zeta-carotene + 2 ETR-Quinones <=> 7,9,7',9'-Tetra-cis-lycopene + 2 ETR-Quinols (rxn22652, EC 1.3.5.6)
- O2 + 9,9'-Di-cis-zeta-carotene + Donor-H2 <=> 2 H2O + 7,9,9'-tricis-Neurosporene + Acceptor (rxn28189, EC 1.3.5.6)
- 9,9'-Di-cis-zeta-carotene <=> 2 H+ + 7,9,9'-tricis-Neurosporene (rxn31006)
- 9,9'-Di-cis-zeta-carotene + 2-Demethylmenaquinone 8 <=> 2-Demethylmenaquinol 8 + 7,9,9'-tricis-Neurosporene (rxn37054)
- 9,9'-Di-cis-zeta-carotene + Ubiquinone-8 => Ubiquinol-8 + 7,9,9'-tricis-Neurosporene (rxn37055)
- Ubiquinone-9 + 9,9'-Di-cis-zeta-carotene => 7,9,9'-tricis-Neurosporene + ubiquinol(9) (rxn37056)
- Ubidecarenone + 9,9'-Di-cis-zeta-carotene => 7,9,9'-tricis-Neurosporene + ubiquinol(10) (rxn37057)
- 9,9'-Di-cis-zeta-carotene + 2 2-Demethylmenaquinone 8 <=> 7,9,7',9'-Tetra-cis-lycopene + 2 2-Demethylmenaquinol 8 (rxn37129, EC 1.3.5.6)
- 9,9'-Di-cis-zeta-carotene + 2 Ubiquinone-8 => 7,9,7',9'-Tetra-cis-lycopene + 2 Ubiquinol-8 (rxn37130, EC 1.3.5.6)
- 2 Ubiquinone-9 + 9,9'-Di-cis-zeta-carotene => 7,9,7',9'-Tetra-cis-lycopene + 2 ubiquinol(9) (rxn37131, EC 1.3.5.6)
- 2 Ubidecarenone + 9,9'-Di-cis-zeta-carotene => 7,9,7',9'-Tetra-cis-lycopene + 2 ubiquinol(10) (rxn37132, EC 1.3.5.6)
- 2 H+ + Plastoquinone A + 9,9'-Di-cis-zeta-carotene <=> 7,9,9'-tricis-Neurosporene + plastoquinol A (rxn37617, EC 1.3.5.6)
- 9,9'-Di-cis-zeta-carotene + Ubiquinone-8 <=> 7,9,9'-tricis-Neurosporene + ubiquinol(8) (rxn37618, EC 1.3.5.6)
- 9,9'-Di-cis-zeta-carotene + 2 a_quinone <=> 7,9,7',9'-Tetra-cis-lycopene + 2 a quinol (rxn49980)
- 9,9'-Di-cis-zeta-carotene + a_quinone <=> 7,9,9'-tricis-Neurosporene + a quinol (rxn49981)